FOXC1
Type: protein
Organism: Homo sapiens
Identifier: Q12948
Protein name: Forkhead box protein C1

Curated causal relations that act on it:
- MAPK14 (Mitogen-activated protein kinase 14) stabilizes FOXC1 by phosphorylation at Ser272 (SSLSSGSsPPGSLPS), Ser241 (PSPPQPLsPAAALGS).
  Evidence (PMID 31650548): P38 interacts with and phosphorylates the Ser241 and ser272 sites of FOXC1 to maintain its stability by inhibiting ubiquitination and degradation.
- p38 (protein family: MAPK13, MAPK12, MAPK11, MAPK14) stabilizes FOXC1 by phosphorylation at Ser272 (SSLSSGSsPPGSLPS), Ser241 (PSPPQPLsPAAALGS).
  Evidence (PMID 31650548): P38 interacts with and phosphorylates the Ser241 and ser272 sites of FOXC1 to maintain its stability by inhibiting ubiquitination and degradation.